CD14/toll-like receptor 4 (TLR4) intracellular signalling complex
CD14 and toll-like receptor 4: a link between infection and acute coronary events?. R Arroyo-Espliguero, et al. Heart. 2004 Sep;90(9):983-988. PMC1768457, Figure 1

CD14/toll-like receptor 4 (TLR4) intracellular signalling complex: lipopolysaccharide (LPS) binds to serum LPS binding protein (LBP) and is transferred to the glycosyl phosphatidylinositol (GPI) linked CD14 receptor, which interacts with the signalling receptor TLR4 and the accessory protein MD-2. Leucine-rich repeats (LRRs) in the extracellular domain of toll family proteins have been implicated in the recognition of pathogens. LPS stimulates the activation of various mitogen activated protein kinase (MAPK) pathways, such as extracellular signal regulated kinase (ERK), c-Jun N-terminal kinase (JNK), and p38. These pathways activate various transcription factors, including Elk-1, c-Jun, c-Fos, activating transcription factor 1 (ATF-1), ATF-2, serum response factor, and cAMP response element binding protein. In addition, LPS activates the nuclear factor κB (NF-κB) pathway through myeloid differentiation protein 88 (MyD88), interleukin 1 (IL-1) receptor associated kinase (IRAK), and tumour necrosis factor (TNF) receptor associated factor 6 (TRAF6). Activated inhibitory κB kinase β(IKKβ) phosphorylates inhibitory κB (IκB) and permits nuclear translocation of NF-κB/Rel complexes, such as p50/p65. LPS stimulation of monocytes/macrophages induces many inflammatory mediators, such as cytokines (TNF-α, IL-1, IL-2, IL-6, and granulocyte, macrophage, and granulocyte-macrophage colony stimulation factors), adhesion molecules (E selectin, intercellular adhesion molecule 1, vascular cell adhesion molecule 1), chemokines (IL-8, macrophage chemotactic protein 1), receptors (tissue factor, IL-2Rα), and inflammatory enzymes (inducible nitric oxide synthase and cyclo-oxygenase 2, etc). AP-1, activating protein 1; CRE, cAMP response element; SRE, serum response element.

Automatic matches of the figure's words to Homo sapiens gene names (unchecked): TLR4, LBP, CD14, GPI, MYD88, TRAF6
